Reaction: (S)-2-methyl-3-oxopropanoate (MNXM1105058) + L-alanine (MNXM1105732) = (R)-3-amino-2-methylpropanoate (MNXM162802) + pyruvate (MNXM23)
Mass and charge balanced.
Compounds:
- (S)-2-methyl-3-oxopropanoate (MNXM1105058; chebi:62413), C4H5O3, charge -1, SMILES C[C@@H](C=O)C(=O)[O-]
- L-alanine (MNXM1105732; chebi:57972), C3H7NO2, charge 0, SMILES C[C@H]([NH3+])C(=O)[O-]
- (R)-3-amino-2-methylpropanoate (MNXM162802; chebi:57731), C4H9NO2, charge 0, SMILES C[C@H](C[NH3+])C(=O)[O-]
- pyruvate (MNXM23; chebi:15361), C3H3O3, charge -1, SMILES CC(=O)C(=O)[O-]

The same reaction in each source database:
- MetaCyc: (R)-3-amino-2-methylpropanoate + pyruvate <=> (S)-methylmalonate-semialdehyde + L-alanine
- ModelSEED: Pyruvate + D-3-Amino-isobutanoate = L-Alanine + (S)-Methylmalonate semialdehyde

Names: (R)-3-Amino-2-methylpropanoate:pyruvate aminotransferase; (R)-3-amino-2-methylpropanoate:pyruvate aminotransferase; (R)-3-amino-2-methylpropionate transaminase; (R)-3-amino-2-methylpropionate--pyruvate aminotransferase; (R)-3-amino-2-methylpropionate-pyruvate transaminase; D-3-aminoisobutyrate--pyruvate aminotransferase; D-3-aminoisobutyrate-pyruvate aminotransferase; D-3-aminoisobutyrate-pyruvate transaminase; D-beta-aminoisobutyrate:pyruvate aminotransferase; R02050; beta-aminoisobutyrate--pyruvate transaminase; beta-aminoisobutyrate-pyruvate aminotransferase; 2.6.1.40-RXN.m; (R)-3-amino-2-methylpropionate--pyruvate transaminase
EC numbers: 2.6.1.40 ((R)-3-amino-2-methylpropionate--pyruvate transaminase)
Source identifiers: MetaCyc 2.6.1.40-RXN, ModelSEED rxn15297, ModelSEED rxn27522
MetaNetX MNXR115181
